Reaction: N-acetyl-D-glucosamine + 1D-myo-inositol 1-phosphate = 1D-myo-inositol 2-Acetamido-2-deoxy-D-glucopyranoside + phosphate
Not balanced or not checked.

The same reaction in each source database:
- ModelSEED: N-Acetyl-D-glucosamine + Inositol 1-phosphate = Phosphate + 1D-myo-inositol 2-Acetamido-2-deoxy-D-glucopyranoside

Names: 1D-myo-inositol 2-Acetamido-2-deoxy-D-glucopyranoside synthesis; IACGAMS

Source identifiers: ModelSEED rxn10801
MetaNetX MNXR145273
